XdhABC xanthine dehydrogenase complex
Organism: Escherichia coli K-12
Complex Portal accession: CPX-5122

Cytoplasmic xanthine dehydrogenase complex which uses NAD+ as terminal electron acceptor. Predominantly converts xanthine and hypoxanthine to uric acid and participates in limited purine salvage.

Gene Ontology: hypoxanthine catabolic process (GO:0009114); purine ribonucleoside salvage (GO:0006166); xanthine dehydrogenase complex (GO:0002197); cytoplasm (GO:0005737); xanthine dehydrogenase activity (GO:0004854)

Components:
- Fe2S2 iron-sulfur cluster (CHEBI:49601)
- FAD(3-) (CHEBI:57692)
- Mo(VI)O2(OH)-molybdopterin cofactor(4-) (CHEBI:71302), 1 copy
- xdhA (Putative xanthine dehydrogenase molybdenum-binding subunit XdhA, UniProt Q46799), 1 copy
- xdhB (Putative xanthine dehydrogenase FAD-binding subunit XdhB, UniProt Q46800)
- xdhC (Putative xanthine dehydrogenase iron-sulfur-binding subunit XdhC, UniProt Q46801)

EC: 1.17.1.4
Rhea reactions: RHEA:16669
Evidence: biological system reconstruction evidence based on inference from background scientific knowledge used in manual assertion (ECO:0005547)
References: PMID 10986234, PMID 23201473